DYNC1I1: pathway-derived functional interactions
Reactome functional interaction network. Organism: Homo sapiens.

DYNC1I1 acts on [activation] AR, FKBP4, HSP90AA1, HSP90AB1, NR3C1, NR3C2, PGR, PTGES3.
DYNC1I1 is acted on by [activation] RAB18, RAB3GAP1, RAB3GAP2.
DYNC1I1 is acted on by [catalysis, same complex, shared input] PLK1.
DYNC1I1 is acted on by [catalysis] CCNB1, CCNB2, CDK1, ESPL1.
DYNC1I1 is functionally linked, without direction, to [same complex, same reaction, shared input] CDC42, DIAPH2.
DYNC1I1 is functionally linked, without direction, to [same complex, shared input] ACTR10, ACTR1A, AHCTF1, ANK1, ANK2, ANK3, ARCN1, ARL13B, AURKB, B9D2, BET1, BICD1, BIRC5, BUB1, BUB1B, BUB3, CAPZA1, CAPZA2, CAPZA3, CAPZB, CD55, CD59, CDC20, CDCA5, CDCA8, CENPA, CENPC, CENPE, CENPF, CENPH, CENPI, CENPK, CENPL, CENPM, CENPN, CENPO, CENPP, CENPQ, CENPS, CENPT, CENPU, CETN1, CFTR, CKAP5, CLASP1, CLASP2, CLIP1, COPA, COPB1, COPB2, COPE, COPG1, COPG2, COPZ1, COPZ2, DCTN1, DCTN2, DCTN3, DCTN4, DCTN5, DCTN6, DSN1, DYNC1H1, DYNC1LI1, DYNC1LI2, DYNLL1, DYNLL2, EML4, ERCC6L, FOLR1, GALNT1, GALNT2, HDAC6, IFT88, INCENP, INS, ITGB3BP, KDELR1, KIF18A, KIF2A, KIF2B, KIF2C, KNL1, KNTC1, MAD1L1, MAD2L1, MAPRE1, MIS12, NDC80, NDE1, NDEL1, NSL1, NUDC, NUF2, NUP107, NUP133, NUP160, NUP37, NUP43, NUP85, NUP98, PAFAH1B1, PARK7, PCNT, PDS5A, PDS5B, PMF1, PPP1CC, RAB1B, RAB6A, RAD21, RANBP2, RANGAP1, RCC2, RPS27, RPS27A, SEC13, SEH1L, SGO1, SGO2, SKA1, SKA2, SMC1A, SMC3, SPC24, SPC25, SPDL1, SPTA1, SPTAN1, SPTB, SPTBN1, SPTBN2, SPTBN4, SPTBN5, STAG1, STAG2, TAOK1, TMED10, TMED2, TMED3, TMED7, TMED9, UBA52, UBB, UBC, USO1, WAPL, XPO1, YKT6, ZW10.
DYNC1I1 is functionally linked, without direction, to [same complex, shared input] ZWILCH, ZWINT.
DYNC1I1 is functionally linked, without direction, to [same complex] HAP1, HTT, TUBB, TUBB1, TUBB2A, TUBB2B, TUBB3, TUBB4A, TUBB4B, TUBB6, TUBB8.
DYNC1I1 is functionally linked, without direction, to [shared input] AAAS, ACTR1B, COG1, COG2, COG3, COG4, COG5, COG6, COG7, COG8, DYNC1I2, GOLGA2, GOLGB1, GORASP1, HLA-DPA1, HLA-DPB1, HLA-DQA1, HLA-DQA2, HLA-DQB1, HLA-DQB2, HLA-DRA, HLA-DRB1, HLA-DRB3, HLA-DRB4, HLA-DRB5, KIF11, KIF15, KIF22, KIF23, KIF26A, KIF3A, KIF3B, KIF3C, KIF4A, KIF4B, KIF5A, KIFAP3, KLC1, KLC2, NDC1, NUP153, NUP155, NUP188, NUP205, NUP210, NUP214, NUP35, NUP42, NUP50, NUP54, NUP58, NUP62, NUP88, NUP93, OSBPL1A, POM121, POM121C, RAB7A, RACGAP1, RAE1, RILP, TMEM115, TPR.